MOGAT1 (Homo sapiens): relations recorded in Comparative Toxicogenomics Database
Pathway Commons computed the links between genes from records about chemicals. Many just mean that two genes share a chemical or a treatment in the cited papers.

MOGAT1 has its expression controlled by INS [PMID 28628672].
MOGAT1 is affected by 17beta-estradiol [PMID 20106945]; 2,3,7,8-tetrachlorodibenzodioxine [PMID 20106945, 21998131]; 2-palmitoylglycerol [PMID 37199045]; 3-isobutyl-1-methyl-7H-xanthine [PMID 28628672]; 4,4'-sulfonyldiphenol [PMID 28628672]; N-Nitrosopyrrolidine [PMID 32234424]; aflatoxin B1 [PMID 20106945, 27153756, 32234424]; benzo[a]pyrene [PMID 20106945, 27901495, 32234424]; bis(2-ethylhexyl) phthalate [PMID 28412506]; bisphenol A [PMID 28505145, 31601247]; copper(II) sulfate [PMID 19549813]; cyclosporin A [PMID 20106945]; dexamethasone [PMID 28628672]; indometacin [PMID 28628672]; nickel atom [PMID 24768652, 25583101]; paracetamol [PMID 29067470]; quercetin [PMID 21632981]; sodium arsenite [PMID 29301061]; troglitazone [PMID 28934090, 28973697]; urethane [PMID 28818685]; valproic acid [PMID 29154799].